SB 415286
Type: chemical
Organism: Homo sapiens
Identifier: CHEBI:91107

Targets:
SB 415286 (chemical) down-regulates GSK3A by chemical inhibition. Other